Automatic matches of the figure's words to Homo sapiens gene names (unchecked): BHMT, SHMT2, AMT, GLDC, MTR, MTHFD2, MTHFD2L, SHMT1, DHFR, MTHFR, MTHFD1, MTHFD1L, TYMS, MTHFS
Automatic matches of the figure's words to Mus musculus gene names (unchecked): thf, Bhmt, Shmt2, Amt, Gldc, Mtr, Mthfd2, Mthfd2l, Shmt1, Dhfr, Mthfr, Mthfd1, Mthfd1l, Tyms, Mthfs

Caption: Folates provide a backbone for the transfer of one-carbon units. Key outputs (in green) include nucleotide biosynthesis and methylation. Among methylation cycle intermediates, homocysteine may also be converted to cystathionine in the transulfuration pathway and S-adenosylmethionine is involved in polyamine biosynthesis. FOCM is compartmentalised: one-carbon units from the mitochondria enter cytoplasmic FOCM as formate while reactions of thymidylate biosynthesis also operate in the nucleus (catalysed by SHMT1, TYMS and DHFR). In loss-of-function mouse models, NTDs arise in mutants for Mthfd1l and genes encoding the glycine cleavage system (GCS). Shmt1 and Mthfr null mice are viable to birth but may develop NTDs under folate-deficient conditions.
Paper: Neural Tube Defects. Nicholas D.E. Greene, et al. Annu Rev Neurosci. ;37:221-242. PMC4486472, F2
Pathway figure: Neural Tube Defects
